Rgs1 (MGI:MGI:1354694)
Organism: Mus musculus
Type: Gene Ontology causal activity model

Annotated activities:
- Rgs1 has GTPase activator activity [PMID 11342430]
- Rgs1 acts causally upstream of or within G protein-coupled receptor signaling pathway [PMID 11342430]
- Rgs1 acts causally upstream of or within response to bacterium [PMID 23012479]
Other statements:
- Rgs1 (located in plasma membrane) [PMID 11342430]